# vitexin 2''-O-rhamnoside 7-O-methyltransferase
EC 2.1.1.153
Class: Transferases > Transferring one-carbon groups > Methyltransferases
Systematic name: S-adenosyl-L-methionine:vitexin-2''-O-beta-L-rhamnoside 7-O-methyltransferase

[Reaction]
* S-adenosyl-L-methionine + vitexin 2''-O-beta-L-rhamnoside = S-adenosyl-L-homocysteine + 7-O-methylvitexin 2''-O-beta-L-rhamnoside

[Reactions in KEGG]
* Vitexin 2''-O-beta-L-rhamnoside + S-Adenosyl-L-methionine <=> Isoswertisin 2''-rhamnoside + S-Adenosyl-L-homocysteine (R06824)

[Substrates]
* S-adenosyl-L-methionine; vitexin 2''-O-beta-L-rhamnoside

[Products]
* S-adenosyl-L-homocysteine; 7-O-methylvitexin 2''-O-beta-L-rhamnoside

[Pathways]
* Flavone and flavonol biosynthesis (map00944)

[Comment]
* The flavonoids vitexin and isovitexin 2''-O-arabinoside do not act as substrates for the enzyme from oats (Avena sativa).

[History]
* EC 2.1.1.153 created 2004

[References]
* Knogge W and Weissenbock G. Purification, characterization, and kinetic mechanism of S-adenosyl-L-methionine: vitexin 2"-O-rhamnoside 7-O-methyltransferase of Avena sativa L. Eur J Biochem 140:113-8 (1984) PMID:6705789
